Tylosin
Ovis aries, Comparative Toxicogenomics Database, MeSH D015645

Effects on cell and tissue processes:
- Tylosin results in decreased carbonate dehydratase activity, in Blood (PMID 28960668)
